Reaction: 2 delta-Cadinene <=> Gossypol
KEGG reaction R08371

Equation
2 delta-Cadinene <=> Gossypol

Compounds
- delta-Cadinene (C06394, C15H24)
- Gossypol (C07667, C30H30O8)

Pathways
- Sesquiterpenoid and triterpenoid biosynthesis (map00909)
- Biosynthesis of secondary metabolites (map01110)

Comment
- multi-step reaction
- incomplete reaction
